# L-fuculose-1-phosphate lactaldehyde-lyase
KEGG reaction R02262

Equation:
L-Fuculose 1-phosphate <=> Glycerone phosphate + (S)-Lactaldehyde

Compounds:
* Glycerone phosphate (C00111, C3H7O6P)
* (S)-Lactaldehyde (C00424, C3H6O2)
* L-Fuculose 1-phosphate (C01099, C6H13O8P)

Substrate-product pairs:
* Glycerone phosphate / L-Fuculose 1-phosphate (RC00603)
* (S)-Lactaldehyde / L-Fuculose 1-phosphate (RC00604)

Pathways:
* Fructose and mannose metabolism (map00051)
* Metabolic pathways (map01100)
* Microbial metabolism in diverse environments (map01120)

Enzymes:
* L-fuculose-phosphate aldolase (EC 4.1.2.17)

Orthologs:
* L-fuculose-phosphate aldolase (fucA, K01628): E. coli fucA

Cross-references:
* RHEA: 12936
